Pathway figure: Mechanisms of vascular aging
Paper: The mechanisms of vascular aging. Shan Wang, et al. Aging Med (Milton). 2021 Jun;4(2):153-158. PMC8251869, F2
Text mining of the figure suggests these Homo sapiens genes: ADCY1, ADCY2, ADCY3, ADCY4, ADCY5, ADCY6, ADCY7, ADCY8, ADCY9, ADCY10, CUL1, CUL2, CUL3, CUL4A, CUL4B, CUL5, CUL7, NOS3, ENO4, FOXO1, FOXO3, FOXO4, FOXO6, PPARGC1A, DECR1, SOD1, SOD2, SOD3, GPX1

Caption: Mitochondrial dysfunction and oxidative stress signaling pathway underlying vascular aging
